CTP biosynthesis via de novo pathway in Escherichia coli O8 (strain IAI1)

Class: Pyrimidine metabolism

Sub-pathway: CTP from UDP
Step 2 of 2: CTP synthase, gene pyrG (ECIAI1_2888), UniProt B7LXJ6, EC 6.3.4.2
  UTP + L-glutamine + ATP + H2O = CTP + L-glutamate + ADP + phosphate + 2 H(+) [RHEA:26426]
  L-glutamine + H2O = L-glutamate + NH4(+) [RHEA:15889]
  UTP + NH4(+) + ATP = CTP + ADP + phosphate + 2 H(+) [RHEA:16597]
  Regulation: Allosterically activated by GTP, when glutamine is the substrate; GTP has no effect on the reaction when ammonia is the substrate. The allosteric effector GTP functions by stabilizing the protein conformation that binds the tetrahedral intermediate(s) formed during glutamine hydrolysis. Inhibited by the product CTP, via allosteric rather than competitive inhibition.
  Function: Catalyzes the ATP-dependent amination of UTP to CTP with either L-glutamine or ammonia as the source of nitrogen. Regulates intracellular CTP levels through interactions with the four ribonucleotide triphosphates.
  Evidence for the pathway: by sequence model
